Automatic matches of the figure's words to Homo sapiens gene names (unchecked): LRP5, FZD4, TSPAN12, APC

Caption: Schematic Overview of the Norrin-β-Catenin PathwayMutations in the genes encoding the ligand Norrin, the receptors FZD4, LRP5, and TSPAN12, and now the transcriptional activator β-catenin all cause FEVR. For pathway description see main text.
Paper: Defects in the Cell Signaling Mediator β-Catenin Cause the Retinal Vascular Condition FEVR. Evangelia S. Panagiotou, et al. Am J Hum Genet. 2017 Jun 1;100(6):960-968. PMC5473728, F1
Pathway figure: Schematic Overview of the Norrin-Beta-Catenin PathwayMutations in the genes encoding the ligand Norrin, the receptors FZD4, LRP5, and TSPAN12, and now the transcriptional activator Beta-catenin all cause FEVR
